MNXR171692: reaction in the MetaNetX namespace

Reaction: NADH + a 3-dehydro-D-glucoside = a D-glucoside + NAD(+)
Not balanced or not checked.
Compounds:
- NADH (MNXM10; chebi:57945), C21H27N7O14P2, charge -2, SMILES NC(=O)C1=CN([C@@H]2O[C@H](COP(=O)([O-])OP(=O)([O-])OC[C@H]3O[C@@H](N4C=NC5=C4N=CN=C5N)[C@H](O)[C@@H]3O)[C@@H](O)[C@H]2O)C=CC1
- a 3-dehydro-D-glucoside (MNXM743507; chebi:145017), C6H9O6*, charge 0, SMILES [*]OC1O[C@H](CO)[C@@H](O)C(=O)[C@H]1O
- a D-glucoside (MNXM731052; chebi:35436), C6H11O6*, charge 0, SMILES [*]OC1O[C@H](CO)[C@@H](O)[C@H](O)[C@H]1O
- NAD(+) (MNXM8; chebi:57540), C21H26N7O14P2, charge -1, SMILES NC(=O)C1=CC=C[N+]([C@@H]2O[C@H](COP(=O)([O-])OP(=O)([O-])OC[C@H]3O[C@@H](N4C=NC5=C4N=CN=C5N)[C@H](O)[C@@H]3O)[C@@H](O)[C@H]2O)=C1
EC numbers: 1.1.1

The same reaction in each source database:
- MetaCyc RXN-20682: a D-glucoside + NAD+ <= a 3-dehydro-D-glucoside + NADH + H+
- Rhea 61724: a D-glucoside + NAD(+) = a 3-dehydro-D-glucoside + NADH + H(+)
